Relations of Homo sapiens IYD in HumanCyc, through Pathway Commons
The pairs below are inferred automatically from reactions and complexes. Any citations are for those, not for the pair itself.

IYD catalyses a step that precedes the step catalysed by TAT [PMID 6128088, 7999802, 25395621]; TH [PMID 6127111, 12210722, 25395621]; TPO [PMID 67547, 1722671, 16910871, 25395621]; TYR [PMID 6814365, 25395621]; YARS1 [PMID 25395621]; YARS2 [PMID 25395621].
IYD controls consumption of 3,5-diiodo-L-tyrosinate(1-) [PMID 16910871, 25395621].
IYD controls production of L-tyrosine zwitterion [PMID 16910871, 25395621]; iodide [PMID 16910871, 25395621].